Organism: Homo sapiens

Steps (the source gives no order):

Step 1: FN3KRP phosphorylates PsiAm, RibAm
Proteins can undergo chemical modifications such as glycation, which occurs when glucose and other free aldoses spontaneously react with N-terminal and eta-amino groups of proteins to form Schiff bases, which slowly rearrange to ketosamines or, if the sugar was glucose, fructosamines. Fructosamines can further react slowly and become advanced glycation end products, which are thought to play a role in the pathophysiology of several disorders, especially diabetic complications. Ketosamine-3-kinase (FN3K) and ketosamine-3-kinase-related protein (FN3KRP) can phosphorylate protein-bound or free ketosamines on the third carbon of the sugar moiety and the resultant, unstable ketosamine 3-phosphates decompose under physiological conditions (a process called deglycation). Both enzymes can 3-phosphorylate psicosamines (PsiAm) and ribulosamines (RibAm) (Collard et al. 2003, 2004), but only FN3K can 3-phosphorylate fructosamines (FruAm) as well.
Reaction: PsiAm, RibAm + ATP → ADP + PsiAm3P, RibAm3P
Takes place in: cytosol
Catalysed by: FN3KRP, kinase activity
Where:
  PsiAm, RibAm = any of PsiAm, RibAm
  PsiAm = psicosamine
  RibAm = ribulosamine
  PsiAm3P, RibAm3P = any of PsiAm3P, RibAm3P
  PsiAm3P = psicosamine 3-phosphate
  RibAm3P = ribulosamine 3-phosphate
References, PMID: 15137908, 14633848

Step 2: ICMT:Zn2+ transfers CH3 from AdoMet to isoprenylated proteins
Protein-S-isoprenylcysteine O-methyltransferase (ICMT) mediates the post-translational methyl esterification of C-terminal CAAX motifs in prenylated proteins such as the oncoprotein RAS and related GTPases, neutralising the negative charge of prenylcysteine species and thereby determining their subcellular localisation and correct biological function (Wright et al. 2009, Yang et al. 2011). ICMT may serve as a therapeutic target in cancer development (Lau et al. 2014, Diver et al. 2014).
Reaction: S-FARN-Cys + SAM → S-FARN-CME + SAH
Takes place in: cytosol
Catalysed by: ICMT:Zn2+ [endoplasmic reticulum membrane], protein C-terminal S-isoprenylcysteine carboxyl O-methyltransferase activity (EC 2.1.1.100)
Where:
  S-FARN-Cys = S-[(2E,6E)-farnesyl]-L-cysteine residue
  SAM = S-adenosyl-L-methionine zwitterion
  S-FARN-CME = S-[(2E,6E)-farnesyl]-L-cysteine methyl ester
  SAH = S-adenosyl-L-homocysteine zwitterion
  ICMT:Zn2+ = complex of ICMT, Zn2+
References, PMID: 22195972, 19158273, 24971579, 25059662

Step 3: FN3K phosphorylates ketosamines
Proteins can undergo chemical modifications such as glycation, which occurs when glucose and other free aldoses spontaneously react with N-terminal and eta-amino groups of proteins to form Schiff bases, which slowly rearrange to ketosamines or, if the sugar is glucose, fructosamines. Fructosamines can further react slowly and become advanced glycation end products, which are thought to play a role in the pathophysiology of several disorders, especially diabetic complications. Ketosamine-3-kinase (FN3K) and ketosamine-3-kinase-related protein (FN3KRP) can phosphorylate protein-bound or free ketosamines on the third carbon of the sugar moiety and the resultant, unstable ketosamine 3-phosphates decompose under physiological conditions (a process called deglycation). Both enzymes can 3-phosphorylate psicosamines (PsiAm) and ribulosamines (RibAm), but only FN3K can 3-phosphorylate fructosamines (FruAm) as well (Delpierre et al. 2000, 2004).
Reaction: ketoamines + ATP → ketosamines 3-phosphate + ADP
Takes place in: cytosol
Catalysed by: FN3K, kinase activity
Where:
  ketoamines = any of FruAm, PsiAm, RibAm
  FruAm = fructosamine
  ketosamines 3-phosphate = any of FruAm3P, PsiAm3P, RibAm3P
  FruAm3P = fructosamine 3-phosphate
References, PMID: 11016445, 15102834

Step 4: TPST1,2 transfer SO4(2-) from PAPS to FVIII
Post-translational cellular processing of the factor VIII (FVIII or F8) precursor enables O-sulfation of tyrosine residues (Pittman DD et al. 1992; Michnick DA et al. 1994). Biochemical characterization demonstrated that recombinant human FVIII when metabolically labeled with [35S]-sulfate upon expression in Chinese hamster ovary (CHO) cells or monkey kidney tissue COS-1 cells contains six potential tyrosine sulfation sites, ie, four on the heavy chain (at amino acid residues 365, 737, 738, and 742) and two in the a3 subdomain of the light chain (residues 1683 and 1699) (Pittman DD et al. 1992; Michnick DA et al. 1994). The presence of six tyrosine sulfate residues in FVIII was further confirmed by a combination of liquid chromatography and electrospray ionization mass spectrometry (LC/ESI-MS) studies of the recombinant human FVIII protein derived from baby hamster kidney (BHK) cells (Severs JC et al. 1999) or CHO cells (Schmidbauer S et al. 2015). Site-directed mutagenesis of individual or multiple tyrosine residues showed that all the six sulfation sites are required to modulate FVIII activity (Pittman DD et al. 1992; Michnick DA et al. 1994). Further, treatment of CHO cells that express FVIII with sodium chlorate, an inhibitor of ATP sulphurylase involved in the synthesis of PAPS, did not affect FVIII secretion, but reduced the functional activity by 5-fold, indicating that sulfation was not required for FVIII secretion (Pittman DD et al. 1992). In addition, mutagenesis of Tyr1699 to Phe (Y1699F) demonstrated that sulfation at that residue was required for high affinity interaction of FVIII with von Willebrand factor (vWF) (Leyte A et al. 1991). In the absence of tyrosine sulfation at 1699 in FVIII, the affinity for vWF was reduced by 5-fold (Leyte A et al. 1991). The nuclear magnetic resonance (NMR) spectrum studies of the complex between FVIII and vWF showed significantly larger residue-specific chemical shift changes when Y1699 was sulfated further highlighting the importance of FVIII sulfation at Y1699 for the binding affinity to vWF (Dagil L et al. 2019). The significance of FVIII sulfation at Y1699 in vivo is made evident by the presence of a Y1699F mutation that causes a moderate hemophilia A, likely due to reduced interaction with vWF and decreased plasma half-life (Higuchi M et al. 1990; van den Biggelaar M et al. 2011). Sulfation at tyrosine residues 365 and 1683 increased FVIII activity by increasing the rate of thrombin cleavage at the adjacent thrombin cleavage sites 391 and 1708, respectively (Michnick DA et al. 1994). Mutation of tyrosine residues 737, 738, and 742 had no effect on the thromhin activation rate, even though the cleavage rate at Arg759 was slightly reduced (Michnick et al. 1994). Further. lower FXa-generation activity (86% of the wild-type activity) and lower clotting activity (51% of the wild-type activity) was observed for the FVIII triple point mutant at Tyr residues 737, 738, and 742 (Michnick et al. 1994). This result is in contrast to other study in which no functional differences were found between full-length FVIIl lacking sulfation at one or more of these three residues (Y737, Y738, and Y742) and the fully sulfated form of FVIII (Mikkelsen J et al. 1991).
Protein tyrosine O-sulfation is a common post-translational modification that is catalyzed by a tyrosyl protein sulfotransferase (TPST) (Moore KL 2003; Yang YS et al. 2015). In humans, two TPST isoforms, termed TPST1 and TPST2, have been identified (Ouyang Yb et al. 1998; Mishiro E et al. 2006). The enzyme was shown to catalyze the transfer of sulfate from the universal sulfate donor adenosine 3′-phosphate 5′-phosphosulfate (PAPS) to the hydroxyl group of a peptidyltyrosine residue to form a tyrosine O4-sulfate ester and 3′,5′-ADP (Lee RW & Huttner WB 1983). Structural studies showed that human TPSTs share the same catalytic mechanism (Teramoto T et al. 2013; Tanaka S et al. 2017). In mammalian cells, tyrosine O-sulfation of membrane and secretory proteins was found to occur in the trans-Golgi network, and biochemical studies indicated that the enzyme was membrane-bound (Lee RW & Huttner WB 1985; Baeuerle PA & Huttner WB 1987).
Reaction: F8 precursor + 2 PAPS → OSulf-6Y-F8 precursor + 2 PAP
Takes place in: Golgi lumen
Catalysed by: TPST1,2 [Golgi membrane], protein-tyrosine sulfotransferase activity (EC 2.8.2.20)
Where:
  PAPS = 3'-phosphonato-5'-adenylyl sulfate(4-)
  OSulf-6Y-F8 precursor: with O4'-sulfo-L-tyrosine at 1699, O4'-sulfo-L-tyrosine at 365, O4'-sulfo-L-tyrosine at 1683, O4'-sulfo-L-tyrosine at 737, O4'-sulfo-L-tyrosine at 738, O4'-sulfo-L-tyrosine at 742
  PAP = adenosine 3',5'-bismonophosphate(4-)
  TPST1,2 = any of TPST1, TPST2
References, PMID: 31349985, 25635379, 3862121, 12730193, 23481380, 10368977, 17028309, 3121635, 1899619, 6577005, 18672380, 1898735, 9501187, 26037285, 28821720, 19336741, 8051097, 1908096, 1554716
Follows, from another pathway: SLC35B2,3 exchange cytosolic PAPS with Golgi PAP

Participating genes (sub-pathways included) (61): ARSA, ARSB, ARSD, ARSF, ARSG, ARSH, ARSI, ARSJ, ARSK, ARSL, ASPH, BGLAP, DHPS, DNAJC24, DOHH, DPH1, DPH2, DPH3, DPH5, DPH6, DPH7, DRG1, DRG2, EEF2, EIF5A, EIF5A2, ETF1, F10, F2, F7, F8, F9, FN3K, FN3KRP, FURIN, GAS6, GGCX, ICMT, JMJD4, JMJD6, JMJD7, KDM8, OGFOD1, PROC, PROS1, PROZ, RCCD1, RIOX1, RIOX2, RPL27A, RPL8, RPS23, RPS6, RWDD1, STS, SUMF1, SUMF2, TPST1, TPST2, U2AF2, ZC3H15

Pathway: Gamma carboxylation, hypusinylation, hydroxylation, and arylsulfatase activation
Reactome R-HSA-163841; GO: post-translational protein modification (GO:0043687)

Parent pathway: Post-translational protein modification
Child pathways:
- The activation of arylsulfatases
- Gamma-carboxylation, transport, and amino-terminal cleavage of proteins
- Hypusinylation
- Synthesis of diphthamide-EEF2
- Protein hydroxylation

After translation, many newly formed proteins undergo further covalent modifications that alter their functional properties and that are essentially irreversible under physiological conditions in the body. These modifications include the vitamin K-dependent attachment of carboxyl groups to glutamate residues and the conversion of a lysine residue in eIF5A to hypusine, the conversion of a histidine residue in EEF to diphthamide, and the hydrxylation of various amino acid side chains.